Pathway figure: Summary of oncogenic microRNAs (miRNAs) regulating Wnt signaling pathway in lung cancer
Paper: The role of microRNAs in modulating Wnt signaling pathway dynamics and their therapeutic implications in non-small cell lung cancer. Yahui Wang, et al. Discov Oncol. 2026 Dec;17(NA). PMC13035965, F1
Text mining of the figure suggests these Homo sapiens genes: APC, FAF1, CTNNB1, NKD1

Caption: The summary of oncogenic microRNAs (miRNAs) regulating Wnt signaling pathway in lung cancer. Represented miRNAs that are highly expressed in LC bind to specific target gene encoding proteins involved in Wnt signaling pathway deactivation and repress their expression. This event causes upregulation of Wnt signaling and the appearance of tumor characteristics. CKI Casein kinase I, FAF 1 Fas-associated factor 1, SFRP secreted frizzled-related protein, Dvl Dishevelled, Dkk Dickkopf, GSK-3 beta Glycogen synthase kinase-3 beta, TCF/LEF T-cell factor/lymphoid enhancer factor
